Organism: Escherichia coli K-12
Assembly: Homodimer

Components:
- glutathione (CHEBI:16856), 2 copies
- di-mu-sulfido-diiron(2+) (CHEBI:33737), 1 copy
- grxD (Glutaredoxin 4, UniProt P0AC69), 2 copies

Evidence: physical interaction evidence used in manual assertion (ECO:0000353); wwpdb:2WCI
References: PMID 19505088

Complex: GRXD iron-sulfur cluster assembly homodimer complex
Complex Portal accession: CPX-2206
Also called: GRXD Fe-S cluster assembly complex; Monothiol iron-sulfur assembly complex, GRXD; Class II iron-sulfur assembly complex, GRXD

Reversibly binds [2Fe-2S] clusters and appears to play a role in Fe-S cluster assembly and trafficking, and in transferring an intact [2Fe-2S] cluster to an apo acceptor protein.

Gene Ontology: iron-sulfur cluster assembly complex (GO:1990229); iron-sulfur cluster assembly (GO:0016226)